Relations of Homo sapiens C2CD5 in PhosphoSitePlus, through Pathway Commons

C2CD5 has its phosphorylation controlled by AKT2 [PMID 21907143].